Diagram showing the different molecular mechanisms of canonical nucleotide-binding oligomerization domain leucine rich repeat and pyrin domain-containing protein 3 (NLRP3) inflammasome activation
Phytochemicals as Novel Therapeutic Strategies for NLRP3 Inflammasome-Related Neurological, Metabolic, and Inflammatory Diseases. Carolina Pellegrini, et al. Int J Mol Sci. 2019 Jun;20(12):2876. PMC6627634, F1

Diagram showing the different molecular mechanisms of canonical nucleotide-binding oligomerization domain leucine rich repeat and pyrin domain-containing protein 3 (NLRP3) inflammasome activation. The first step is regulated by toll-like receptors (TLRs)–adaptor molecule myeloid differentiation primary response 88 (MyD88) pathway and/or tumor necrosis factor receptor (TNFR), which activate pro-IL-1β and NLRP3 transcription via nuclear factor kB (NF-kB) activation. TLR4 stimulation by pathogen-associated molecular pattern molecules (PAMPs) and/or damage-associated molecular pattern molecules (DAMPs) can activate also the receptor-interacting protein 1 (RIP1)–FAS-associated death domain protein (FADD)-caspase-8 protein complex, which, in turn, promotes NF-kB transcription. The second step results in NLRP3 inflammasome oligomerization, leading to caspase-1 activation as well as IL-1β and IL-18 release. Permeabilization of cell membranes to potassium efflux (i.e., mixed lineage kinase domain-like protein (MLKL) activation, exposure to pore-forming Gasdermin D, P2X7 receptor activation by extracellular ATP, lysosomal damage, and cathepsin release) leads to a massive release of oxidized mitochondrial DNA, increase in mitochondrial reactive oxygen species (ROS) and cardiolipin externalization, which, in turn, promote NLRP3 inflammasome oligomerization and activation. α-Syn and Aβ protein accumulation, and post-translational NLRP3 modifications (i.e., phosphorylation and ubiquitination) can also promote the second step of NLRP3 inflammasome activation.

Possible Homo sapiens genes, matched automatically to the figure's text: NLRP3, TNF, MLKL, MYD88, FADD
